Source: MetaCyc pathway diagram

Processes:
1. L-alanyl-γ-D-glutamyl-meso-2,6-diaminopimeloyl-D-alanine + H2O => L-alanyl-γ-D-glutamyl-meso-diaminopimelate + D-ala
   catalysed by: LdcA; MepS [cell outer membrane]; IdcA
2. H2O + L-alanyl-γ-D-glutamyl-meso-diaminopimelate => L-alanyl-D-glutamate + meso-diaminopimelate
   catalysed by: MpaA (inhibited by EDTA)
3. L-alanyl-D-glutamate <=> L-alanyl-L-glutamate
   catalysed by: YcjG
4. H2O + L-alanyl-L-glutamate => glu + ala
   catalysed by: PepD

Pathway name: muropeptide degradation

Identifier: PWY0-1546
